ISA1 (SGD:S000003950)
GO-CAM causal activity model. Organism: Saccharomyces cerevisiae S288C.

Annotated activities:
- ISA1 has iron ion binding [direct assay: PMID 21987576]
- ISA1 has iron-sulfur cluster binding [sequence alignment: PMID 10748136]
- ISA1 acts in protein maturation (input BIO2) [mutant phenotype: PMID 12065597]
- ISA1 acts in biotin biosynthetic process [mutant phenotype: PMID 17259550]
- ISA1 acts in [4Fe-4S] cluster assembly (input ACO1; input LYS4) [mutant phenotype: PMID 21987576]
- ISA1 acts in iron-sulfur cluster assembly [mutant phenotype: PMID 10805735]
Other statements:
- ISA1 (located in mitochondrial matrix) [direct assay: PMID 10805735]